CAZyme families acting on porphyran

Family to substrate map curated by dbCAN from CAZy.

GH16: [retaining] beta-porphyranase (EC 3.2.1.178); acts on porphyran (red algal beta-galactose-sulfate)